Dennd4c (MGI:MGI:1914769)
GO-CAM causal activity model. Organism: Mus musculus.

Other statements:
- Dennd4c (part of retromer complex) [direct assay: PMID 22472443]